# O1a-O2a:*-C1c:C1b-C1b
KEGG reaction class RC00500 (atom-type changes at the reaction centre, the different atoms and the matched atoms)

Substrate-product pairs:
Glycerol / 1-Hydroxyalkyl-sn-glycerol
Glycolate / Carboxymethyloxysuccinate

Reactions:
Carboxymethyloxysuccinate <=> Fumarate + Glycolate (R01336)
1-Hydroxyalkyl-sn-glycerol <=> Aldehyde + Glycerol (R08372)
